Caption: Overview of the pathways for the CGA-mediated antitumor effects on breast cancer cells. CGA induced apoptosis, suppressed metastasis and improved antitumor immunity by inhibiting the NF-κB signaling pathway in breastcancer cells. CGA, chlorogenic acid.
Paper: Chlorogenic acid induces apoptosis, inhibits metastasis and improves antitumor immunity in breast cancer via the NF-κB signaling pathway. Anqi Zeng, et al. Oncol Rep. 2021 Feb;45(2):717-727. PMC7757108, F7
Pathway figure: Pathways for the CGA-mediated antitumor effects on breast cancer cells
